MNXR204835: reaction in the MetaNetX namespace

Reaction: GDP + alpha-L-fucose = GDP-L-fucose + alpha-D-galactose 1-phosphate
Not balanced or not checked.

The same reaction in each source database:
- VMH FUT16g: i-antigen + GDP-L-fucose(2-) => h + VI2Fuc-nLc6 + GDP
- VMH HMR_0898: GDP-L-fucose(2-) + i-antigen => h + GDP + VI2Fuc-nLc6
